Carbamoyl-phosphate synthase small chain (gene CARA, UniProt Q6FZ66, HMDBP12590); also called Carbamoyl-phosphate synthetase glutamine chain

Organism: Bartonella quintana str. Toulouse
EC: 6.3.5.5
Domains: CPSase_sm_chain (PF00988), GATase (PF00117)

Associated metabolites:
Carbamoyl

Pathways:
Alanine, aspartate and glutamate metabolism (map00250); Biosynthesis of cofactors (map01240); L-arginine biosynthesis; Pyrimidine metabolism (map00240); UMP biosynthesis via de novo pathway

Gene Ontology:
Biological process: glutamine metabolic process; arginine biosynthetic process; 'de novo' pyrimidine nucleobase biosynthetic process; 'de novo' UMP biosynthetic process
Molecular function: ATP binding; carbamoyl-phosphate synthase (glutamine-hydrolyzing) activity

References:
PMID 15210978